Computational Systems Analyses to Identify Biomarkers and Mechanistic Link in Psoriasis and Cutaneous Squamous Cell Carcinoma
A Computational Systems Analyses to Identify Biomarkers and Mechanistic Link in Psoriasis and Cutaneous Squamous Cell Carcinoma. Sidra Adil, et al. Front Immunol. 2021;12:662528. PMC8276676, F3

Model of IL-17 signaling pathway for psoriasis. The model is built as network of species (oval) and reactions (circle), which are connected by edges. Species represent biological entities of the pathway, and are color coded. Dark blue color shows processes of autoimmune pathology, neutrophil recruitment, and immunity to extracellular pathogens, yellow color depicts DEGs, green color shows DEG that are also acting as inhibitor, red color shows inhibitors, and sky-blue color represents genes that are part of the pathway, however, not differentially expressed. The species MAPKs includes MAPK13 and MAPK14. Chemokines includes CXCL1, CXCL2, CXCL5, CXCL8, CXCL10, CCL2, CCL7 and CCL20. The species Anti-microbial includes S100A7, S100A8, S100A9, and LCN2 genes. Tissue remodeling includes MMP1 and MMP9 genes. C1, C2, C3 and AP-1 are complexes of genes. C1 includes Hsp90 and Act1. C2 includes TAB2, TAB3 and TAK1 genes. C3 incorporates ANAPC5 and A20 genes, and AP-1 includes FOSL1 and FOS genes.

Text mining of the figure suggests these Homo sapiens genes: IL17RC, C2, TRAF6
